mycocyclosin biosynthesis (MetaCyc pathway; reactions matched in BKMS-react)

1. cyclo(L-tyrosyl-L-tyrosyl) + 2 reduced ferredoxin [iron-sulfur] cluster + 2 H+ + O2 = mycocyclosin + 2 oxidized ferredoxin [iron-sulfur] cluster + 2 H2O
   enzyme: mycocyclosin synthase (EC 1.14.19.70)
   note: natural substrates, generic, protein
   ids: MetaCyc RXN-14313; BRENDA BR50527
2. L-tyrosyl-[tRNATyr] = tRNATyr + cyclo-(L-tyrosyl-L-tyrosyl) + H+
   enzyme: cyclo(L-tyrosyl-L-tyrosyl) synthase (EC 2.3.2.21)
   note: natural substrates, nucleotide
   ids: MetaCyc RXN-14336
Gene names in square brackets are Swiss-Prot proteins with that EC number.